Data on one enzyme class from the literature (BRENDA)
Reaction: dodecanoate + [reduced NADPH-hemoprotein reductase] + O2 = 7-hydroxydodecanoate + [oxidized NADPH-hemoprotein reductase] + H2O

Natural substrates and products:
- dodecanoate + [reduced NADPH-hemoprotein reductase] + O2 -> 7-hydroxydodecanoate + [oxidized NADPH-hemoprotein reductase] + H2O; Arabidopsis thaliana, Oryza sativa Japonica Group [Morant 2007, Yang 2018]
- dodecanoate + [reduced NADPH-hemoprotein reductase] + O2 -> 7-hydroxydodecanoate + [oxidized NADPH-hemoprotein reductase] + H2O (specific substrate); Oryza sativa [Yang 2014]

Substrates and products:
- lauric acid + [reduced NADPH-hemoprotein reductase] + O2 -> 12-hydroxydodecanoic acid + [oxidized NADPH-hemoprotein reductase] + H2O; Arabidopsis thaliana [Dobritsa 2009]

Cofactors:
- cytochrome P450; Oryza sativa Japonica Group [Yang 2018]

Metals and ions:
- Fe2+ (in the cofactor); Oryza sativa Japonica Group [Yang 2018]

Function:
- malfunction (Arabidopsis CYP703A2 knockout lines show impaired pollen development and a partial male-sterile phenotype through impaired pollen wall development with absence of exine); Arabidopsis thaliana [Morant 2007]
- malfunction (sequence analysis detects three bases (GAA) deletion in the first exon of LOC_Os08g03682, annotated as CYP703A3 with homologous sequences related to male sterility in Arabidopsis thaliana, causing the Asparagine deletion in the mutant site. Transformation of the genomic fragment of CYP703A3 into mutant cyp703a3-3 leads to recovery of the male-sterility phenotype. Both the wild-type and cyp703a3-3 mutant three-dimensional structures of CYP703A3 protein are modeled. Mutant cyp703a3-3 displays aborted microspores with exine defects and whitish anther, leading to complete male sterility. Genes involved in sporopollenin precursors formation and transportation, such as GAMYB, TDR, CYP704B2, DPW2, OsABCG26 and OsABCG15, are significantly reduced in cyp703a3-3); Oryza sativa Japonica Group [Yang 2018]
- physiological function (the biopolymer sporopollenin of the exine constituents plays a pivotal role in the adaptation of plants to land, such as protecting against UV light, microbial attacks, and dehydration to spores and pollen. The cytochrome P450 CYP703 family has been supposed to be a key player in this process, and CYP703A2 is a documented example of a P450 specifically involved in pollen development. Arabidopsis thaliana CYP703A2 is expressed in the anthers of developing flowers and catalyzed in-chain hydroxylation of C10 to C14 fatty acids, with a preference for lauric acid. Unlike the wide range of substrates of Arabidopsis thaliana CYP703A2, the putative orthologue of CYP703A2 in rice, CYP703A3, functions only for a specific substrate, the preferred lauric acid (dodecanoate). CYP703A3 plays vital role in anther cuticle and pollen exine development in Oryza sativa. Pollen development is a critical step in plant reproduction development); Oryza sativa Japonica Group [Yang 2018]
- physiological function (the enzyme is essential for development of anther cuticle and pollen exine); Oryza sativa [Yang 2014]
- physiological function (the enzyme provides building blocks for sporopollenin synthesis in pollen); Arabidopsis thaliana [Morant 2007]

Expression:
- up-regulated (CYP703A3 expression is directly regulated by TDR); Oryza sativa [Yang 2014]

Source tissue:
- CYP703A3 mRNA accumulates only in anther including different length (0.3-1.0 cm), rather than other tissues such as root, shoot, leaf and sheath; Oryza sativa Japonica Group [Yang 2018]
- anther; Arabidopsis thaliana, Oryza sativa [Dobritsa 2009, Yang 2014]
- anther (CYP703A3 mainly expresses in anthers. CYP703A3 transcript is detectable in anthers at the anther length of 0.4-0.5 cm, when the microsporocytes are undergoing meiosis. Its strongest expression occurs at the anther length of 0.6-0.7 cm at the early stage of microspores); Oryza sativa Japonica Group [Yang 2018]
- anther (developinmg anther); Arabidopsis thaliana [Morant 2007]
- bud; Arabidopsis thaliana [Morant 2007]
- flower (developing flower); Arabidopsis thaliana [Morant 2007]
- microsporocyte; Oryza sativa Japonica Group [Yang 2018]
- pollen; Oryza sativa Japonica Group [Yang 2018]
- seedling; Oryza sativa Japonica Group [Yang 2018]

Variants:
- a cyp703a3-3 mutant is found from the progenies of indica cultivar Zhonghui8015 (Zh8015) after treating with 60Cogamma-ray radiation. The cyp703a3-3 as the pollen acceptor is crossed with the wild-type Zh8015 and a japonica cultivar 02428 to generate F1 and F2 populations for genetic analysis and fine mapping. Zh8015 is crossed with 02428 to investigate the hybrid progeny fertility as the control. Mutant cyp703a3-3 phenotype analysis, detailed overview. Expression of CYP703A3 is dramatically reduced in cyp703a3-3 mutant; Oryza sativa Japonica Group [Yang 2018]

Cloning:
- expressed in Saccharomyces cerevisiae strain WAT1; Arabidopsis thaliana [Morant 2007]
- gene CYP703A3, DNA and amino acid sequence determination and analysis, genetic mapping of wild-type and mutant plants, phylogenetic analysis, quantitative RT-PCR enzyme expression analysis, The cyp703a3-3 as the pollen acceptor is crossed with the wild-type Zh8015 and a japonica cultivar 02428 to generate F1 and F2 populations for genetic analysis and fine mapping. Zh8015 is crossed with 02428 to investigate the hybrid progeny fertility as the control, Agrobacterium tumefaciens-mediated transformation; Oryza sativa Japonica Group [Yang 2018]

Enzyme: EC 1.14.14.130: laurate 7-monooxygenase.
Class: Oxidoreductases > Acting on paired donors, with incorporation or reduction of molecular oxygen > With reduced flavin or flavoprotein as one donor, and incorporation of one atom of oxygen into the other donor
Synonyms: CYP703A2, CYP703A3, EC 1.14.13.206
MetaCyc pathways: sporopollenin precursors biosynthesis
Protein:
- Arabidopsis thaliana, Oryza sativa [Dobritsa 2009, Yang 2014]
- CYP703A2 (Q9LNJ4); Arabidopsis thaliana [Morant 2007]
- CYP703A3 (Q7EZR4); Oryza sativa Japonica Group [Yang 2018]
Names used:
- CYP703A2; Arabidopsis thaliana, Oryza sativa Japonica Group [Dobritsa 2009, Morant 2007, Yang 2018]
- CYP703A3; Oryza sativa, Oryza sativa Japonica Group [Yang 2014, Yang 2018]
- cytochrome P450 703A2; Oryza sativa Japonica Group [Yang 2018]
- Os08g03682 (locus name); Oryza sativa Japonica Group [Yang 2018]

References:
[Dobritsa 2009] Dobritsa, A.A.; Shrestha, J.; Morant, M.; Pinot, F.; Matsuno, M.; Swanson, R.; Moller, B.L.; Preuss, D. CYP704B1 is a long-chain fatty acid omega-hydroxylase essential for sporopollenin synthesis in pollen of Arabidopsis (2009), Plant Physiol., 151, 574-589.
[Yang 2014] Yang, X.; Wu, D.; Shi, J.; He, Y.; Pinot, F.; Grausem, B.; Yin, C.; Zhu, L.; Chen, M.; Luo, Z.; Liang, W.; Zhang, D. Rice CYP703A3, a cytochrome P450 hydroxylase, is essential for development of anther cuticle and pollen exine (2014), J. Integr. Plant Biol., 56, 979-994.
[Morant 2007] Morant, M.; Jorgensen, K.; Schaller, H.; Pinot, F.; Moller, B.L.; Werck-Reichhart, D.; Bak, S. CYP703 is an ancient cytochrome P450 in land plants catalyzing in-chain hydroxylation of lauric acid to provide building blocks for sporopollenin synthesis in pollen (2007), Plant Cell, 19, 1473-1487.
[Yang 2018] Yang, Z.; Zhang, Y.; Sun, L.; Zhang, P.; Liu, L.; Yu, P.; Xuan, D.; Xiang, X.; Wu, W.; Cao, L.; Cheng, S. Identification of cyp703a3-3 and analysis of regulatory role of CYP703A3 in rice anther cuticle and pollen exine development (2018), Gene, 649, 63-73.